Itga3-Itgb1-Tgm2 complex
Organism: Rattus norvegicus
Source: CORUM 5.0

Subunits:
Itga3
Itgb1
Tgm2